# Integrin alpha10beta1 signaling
KEGG network element N01989, Homo sapiens
Type: Reference

## Definition
COL -> ITGA10+ITGB1 -> (Adaptor,FAK,Src)

## Steps
1. COL (COL1A1, COL1A2, COL2A1, COL4A1, COL4A2, COL4A3, COL4A4, COL4A5, COL4A6, COL6A1, COL6A2, COL6A3, COL9A1, COL9A2, COL9A3, COL6A6, COL6A5) activates ITGA10+ITGB1.
2. ITGA10+ITGB1 activates (Adaptor,FAK,Src) ((((FLNA, FLNB), (TLN1, TLN2), (ACTN4, ACTN1), PXN, VCL, (FERMT1, FERMT2, FERMT3), (PARVA, PARVB, PARVG), (LIMS1, LIMS2)), PTK2, SRC)).

## Genes
  COL1A1; collagen type I alpha 1 chain (GeneID 1277)
  COL1A2; collagen type I alpha 2 chain (GeneID 1278)
  COL2A1; collagen type II alpha 1 chain (GeneID 1280)
  COL4A1; collagen type IV alpha 1 chain (GeneID 1282)
  COL4A2; collagen type IV alpha 2 chain (GeneID 1284)
  COL4A3; collagen type IV alpha 3 chain (GeneID 1285)
  COL4A4; collagen type IV alpha 4 chain (GeneID 1286)
  COL4A5; collagen type IV alpha 5 chain (GeneID 1287)
  COL4A6; collagen type IV alpha 6 chain (GeneID 1288)
  COL6A1; collagen type VI alpha 1 chain (GeneID 1291)
  COL6A2; collagen type VI alpha 2 chain (GeneID 1292)
  COL6A3; collagen type VI alpha 3 chain (GeneID 1293)
  COL9A1; collagen type IX alpha 1 chain (GeneID 1297)
  COL9A2; collagen type IX alpha 2 chain (GeneID 1298)
  COL9A3; collagen type IX alpha 3 chain (GeneID 1299)
  COL6A6; collagen type VI alpha 6 chain (GeneID 131873)
  COL6A5; collagen type VI alpha 5 chain (GeneID 256076)
  ITGA10; integrin subunit alpha 10 (GeneID 8515)
  ITGB1; integrin subunit beta 1 (GeneID 3688)
  FLNA; filamin A (GeneID 2316)
  FLNB; filamin B (GeneID 2317)
  TLN1; talin 1 (GeneID 7094)
  TLN2; talin 2 (GeneID 83660)
  ACTN4; actinin alpha 4 (GeneID 81)
  ACTN1; actinin alpha 1 (GeneID 87)
  PXN; paxillin (GeneID 5829)
  VCL; vinculin (GeneID 7414)
  FERMT1; FERM domain containing kindlin 1 (GeneID 55612)
  FERMT2; FERM domain containing kindlin 2 (GeneID 10979)
  FERMT3; FERM domain containing kindlin 3 (GeneID 83706)
  PARVA; parvin alpha (GeneID 55742)
  PARVB; parvin beta (GeneID 29780)
  PARVG; parvin gamma (GeneID 64098)
  LIMS1; LIM zinc finger domain containing 1 (GeneID 3987)
  LIMS2; LIM zinc finger domain containing 2 (GeneID 55679)
  PTK2; protein tyrosine kinase 2 (GeneID 5747)
  SRC; SRC proto-oncogene, non-receptor tyrosine kinase (GeneID 6714)

## Network maps
  Integrin signaling (nt06548)

## Pathways
  Integrin signaling (hsa04518)

## References
  Goodman SL and Picard M. Integrins as therapeutic targets. Trends Pharmacol Sci 33:405-12 (2012) doi:10.1016/j.tips.2012.04.002
  Takada Y et al. The integrins. Genome Biol 8:215 (2007) doi:10.1186/gb-2007-8-5-215
  Pang X et al. Targeting integrin pathways: mechanisms and advances in therapy. Signal Transduct Target Ther 8:1 (2023) doi:10.1038/s41392-022-01259-6
